NFIC (nuclear factor I C)
Homo sapiens, HTRIdb

Content: experimentally verified transcription factor binding to human genes, grouped by technique and paper

Electrophoretic Mobility Shift Assay, PMID 10715552 (1):
CSH1
